Non-Canonical Programmed Cell Death in Colon Cancer
Non-Canonical Programmed Cell Death in Colon Cancer. Bingchen Pan, et al. Cancers (Basel). 2022 Jul;14(14):3309. PMC9320762, F1

Schematic diagram of mitotic catastrophe pathway.

Possible Homo sapiens genes, matched automatically to the figure's text: CDC25C, CDK1, ATM, CDC25A, CDK2, SSB, ATR
Possible Mus musculus genes, matched automatically to the figure's text: Cdc25c, Cdk1, Atm, Cdc25a, Cdk2, Ssb, Atr
